Pathway figure: Investigating the Molecular Mechanisms of Resveratrol in Treating Cardiometabolic Multimorbidity: A Network Pharmacology and Bioinformatics Approach with Molecular Docking Validation
Paper: Investigating the Molecular Mechanisms of Resveratrol in Treating Cardiometabolic Multimorbidity: A Network Pharmacology and Bioinformatics Approach with Molecular Docking Validation. Wei Gong, et al. Nutrients. 2024 Aug;16(15). PMC11314475, F5
Automatic matches of the figure's words to Homo sapiens gene names (unchecked): KCNH2, KYNU, ARSB, F13A1, GZMB, UCN, TNF, OPTN, NCOR1, HTR1B, NES, GPX3, CFD, KCNA1, PRSS1, RFC4, GSN, HPSE, PIGR, DUOX2, AREG, ADA, FGF7, CRP, MAPK14, EDNRB, SYP, MGAM, CPE, SOCS2, EPOR, HDAC1, DHCR7, TXN, THBD, ICAM3, MAPK8, NR4A1, ADK, FGF21, CYGB, EXOSC10, BUD13, LUM, THRA, CTH, IRS1, UTRN, MICB, VIM, TCF21, STAT4, AGRN, MIF, SPHK1, BLVRA, HP, CFH, RDX, DNAAF3, DAG1, DHFR, TCF7, SLC22A2, LPL, DIABLO, GSTM3, TERT, ADGRL2, AGT, SRI, HNRNPH2, PF4, FST, THRB, KCNB1, CALCR, PYY, CLU, ACAD10, LIMK1, HNRNPM, THPO, EGFR, NOX4, MAPK11, VCL, MAP3K5, ADSL, BMP4, NAMPT, PMP22, BMP7, DMD, TCF19, GSS, MPO, RHO, PCSK6, TKT, SRR, HMOX1, DES, TTF2, CBS, VWF, HPX, STRN, RAPGEF3, ITPR1, NOX1, ENTPD1, TWNK, TAGLN, SOCS3, GSTM1, LEP, MYOG, FGF4, PPT1, MAPK7, FGF16, MAP3K1, PLD1, APOE, CTSS, PNP, EMD, NEBL, HNRNPU, XYLT1, DPYD, UROD, AR, NPC1, PCSK9, GAPDH, MGME1, CELSR2, CGAS, FGF12, RETN, INS, MAPK1, NOX3, IDS, FGF10, JUP, HGF, TPO, CA4, CHAT, MYOCD, NBN, PGR, CENPO, BGN, EPHX1, TSPO, DPP4, STAT3, NBEA, SRF, APOM, OCLN, CTSK, MB, FGF6, OXTR, PLG, RFC2, IRF1, REN, PEX3, GHR, SELENOP, NPC2, SLC12A4, ELN, MAP3K7, VEGFB, PPP3CA, KLC1, ENPEP, HDAC9, GPX2, HPGD, G6PC1, CNTLN, DBH, FMR1, TG, CALU, ANXA2, NOS1, TMEM126A, HMMR, GPX1, LIG4, PROKR2, PPP1R12A, AHR, FASN, CILP2, ALB, SLC22A1, GALNT17, ECM1, AIRE, MGP, AHCY, FGFR1, FGF23, TMEM216, IFNG, TFAM, EPCAM, CALR, DUOX1, LEPR, SIGMAR1, MICA, PCNA, HDAC3, ITPR2, TFPI, NRF1, CYSLTR2, HAVCR1, RYR2, C3, APOL1, ANXA6, SOCS1, BMP2, NCOA2, GTF2H4, IRS2, GAST, GFAP, CTSD, CCK, KL, C5, EPO, PMVK, CD40LG, PGK1, ITPR3, NUCLEOLIN, BMP10, APLN, HAS1, HDAC2, ICAM1, SCARB1, PRL, CPB2, VEGFC, MGLL, B2M, NCOA1, CAT, SLC40A1, RARA, ARNT, PTGES, GCH1, TTR, CAPNS1, HNRNPA1, ANXA1, FGF1

Caption: Component–target pathway diagram of resveratrol in CMM
